Ctsh (MGI:MGI:107285)
Organism: Mus musculus
Type: Gene Ontology causal activity model

Annotated activities:
- Ctsh acts causally upstream of or within positive regulation of apoptotic signaling pathway [genetic interaction: PMID 20435891]
- Ctsh has peptidase activator activity involved in apoptotic process; input Gzmb [genetic interaction: PMID 20435891]